A lipid-related gene of Rattus norvegicus (LIPID MAPS Proteome Database).

Reactome pathways: Disease; Downregulation of TGF-beta receptor signaling; Loss of Function of SMAD2/3 in Cancer; Loss of Function of SMAD4 in Cancer; Loss of Function of TGFBR1 in Cancer; Loss of Function of TGFBR2 in Cancer; SMAD2/3 MH2 Domain Mutants in Cancer; SMAD2/3 Phosphorylation Motif Mutants in Cancer; SMAD4 MH2 Domain Mutants in Cancer; Signal Transduction; Signaling by TGF-beta Receptor Complex; Signaling by TGF-beta Receptor Complex in Cancer; TGF-beta receptor signaling activates SMADs; TGFBR1 KD Mutants in Cancer; TGFBR1 LBD Mutants in Cancer; TGFBR2 Kinase Domain Mutants in Cancer; TGFBR2 MSI Frameshift Mutants in Cancer
GO component: integral component of membrane (IEA)

Together, these records describe LMP013339, prostate transmembrane protein, androgen induced 1 (Rattus norvegicus).